Organism: Homo sapiens

Components:
- NASP (Nuclear autoantigenic sperm protein, UniProt P49321-2), 2 copies
- ASF1B (Histone chaperone ASF1B, UniProt Q9NVP2), 1 copy

PDB structures: 7V1K
Evidence: biological system reconstruction evidence based on inference from background scientific knowledge used in manual assertion (ECO:0005547)
References: PMID 35489058, PMID 34819355

Complex: ASF1B-NASP, histone H3-H4 co-chaperone complex
Complex Portal accession: CPX-26608
Also called: Histone co-chaperone complex

Histone H3-H4 chaperone complex. Binds and stabilizes unbound histone H3-H4 to maintain a soluble reservoir and modulate degradation by autophagy. Both splicing variants of NASP (testicular (tNASP, P49321-1 and somatic (sNASP, P49321-2, part of this complex) are essential in maintaining a soluble pool of the H3-H4 dimers during the cell cyle and shield them from degradation by chaperone-mediated autophagy.

Properties: sNASP is believed to recognize the ASF1B-H3-H4 (or ASF1A-H3-H4, CPX-26609) complex via its TPR4 motif, which binds with high affinity to a seven-amino-acid peptide at the globular C-terminus of histone H3. This interaction, along with H3’s C-terminal binding to ASF1, facilitates the formation of a quaternary complex.

Gene Ontology: nucleus (GO:0005634); H3-H4 histone complex chaperone activity (GO:0000510); histone binding (GO:0042393)